Organism: Bifidobacterium angulatum DSM 20098
Source: RegPrecise 3
Regulator type: Transcription factor
Size: 4 genes in 1 operons
Method: comparative genomics reconstruction; positions are relative to the first gene's start codon

Regulated operons:
Operon BIFANG_00463-BIFANG_00462-BIFANG_00461-BIFANG_00460
  Site: AATCGA-(6)-TCGAAA at -122 (score 7.5)
  BIFANG_00463: ABC transporter, substrate-binding protein
  BIFANG_00462: ABC-type sugar transport systems, permease components
  BIFANG_00461: ABC-type sugar transport systems, permease components
  BIFANG_00460: Glycoside hydrolase, family 31

Regulon: BDP_2131 regulon
Biological process: Carbohydrate metabolism
Regulator family: LacI
Regulator locus tag: BIFANG_00464
Regulog: BDP_2131 - Bifidobacteriaceae
